A compound

Properties:
- Formula: C30H28O8
- Exact mass: 516.1784
- Mol weight: 516.54

Classification:
- Lipids > PK  Polyketides > PK12 Flavonoids > PK1212 Chalcones and dihydrochalcones
- Phytochemical compounds > Polyketides > Others > Phloroglucinols

This compound is Rottlerin.
KEGG compound C10721

Cross-references:
- CAS: 82-08-6
- PubChem: 12904
- LIPIDMAPS: LMPK12120428
- KNApSAcK: C00002708
- NIKKAJI: J9.828K
